PFK26 (SGD:S000001369)
GO-CAM causal activity model. Organism: Saccharomyces cerevisiae S288C.

Annotated activities:
- PFK26 has 6-phosphofructo-2-kinase activity [direct assay: PMID 1322693]
- PFK26 acts in fructose 2,6-bisphosphate metabolic process [mutant phenotype: PMID 1657152]
Other statements:
- PFK26 (located in cytoplasm) [curator inference: PMID 1657152]